ITGAV: innate immunity interactions
Curated in InnateDB. Organism: Homo sapiens.

- ITGAV interacts with IL32 (physical association). enzyme linked immunosorbent assay, PMID 22203669
- ITGAV interacts with LGALS8 (physical association). pull down, eye, PMID 18849583